EC 1.1.1.419: nepetalactol dehydrogenase (BRENDA)
Reaction: (+)-cis,cis-nepetalactol + NAD+ = (+)-cis,cis-nepetalactone + NADH + H+
Class: Oxidoreductases > Acting on the CH-OH group of donors > With NAD+ or NADP+ as acceptor
Synonyms: nepetalactol-related short-chain dehydrogenase/reductase 1, nepetalactol-related short-chain-dehydrogenase/reductase, NEPS1
MetaCyc pathways: nepetalactone biosynthesis

Protein in Nepeta racemosa: studied in [Lichman 2019a]; catmint [Billingsley 2019]; NEPS1 (A0A3Q8GL18) (catmint) [Lichman 2019b]
Natural substrates and products in Nepeta racemosa: (+)-cis,cis-nepetalactol + NAD+ <=> (+)-cis,cis-nepetalactone + NADH + H+ [Lichman 2019a, Billingsley 2019, Lichman 2019b]; (+)-cis,trans-nepetalactol + NAD+ <=> (+)-cis,trans-nepetalactone + NADH + H+ [Lichman 2019a, Billingsley 2019, Lichman 2019b]
Cofactors in Nepeta racemosa: NAD+ [Lichman 2019a, Billingsley 2019, Lichman 2019b]
Metals and ions in Nepeta racemosa: Na+ (0.1 M NaCl used in assay conditions) [Lichman 2019b]
Source tissue in Nepeta racemosa: leaf [Lichman 2019b]
Cloning in Nepeta racemosa: expressed in Saccharomyces cerevisiae [Billingsley 2019]; expressed in Escherichia coli BL21 cells [Lichman 2019b]
Purification in Nepeta racemosa: Ni-NTA agarose column chromatography, HisTrap column chromatography and Superdex 200 gel filtration [Lichman 2019b]
Names used in Nepeta racemosa: nepetalactol-related short-chain-dehydrogenase/reductase [Lichman 2019a]; NEPS1 [Lichman 2019a, Billingsley 2019, Lichman 2019b]; nepetalactol-related short-chain dehydrogenase/reductase 1 [Lichman 2019b]

References:
[Lichman 2019a] Lichman, B.; O'Connor, S.; Kries, H. Biocatalytic strategies towards [4+2] cycloadditions (2019), Chemistry, 25, 6864-6877 .
[Billingsley 2019] Billingsley, J.M.; Anguiano, J.L.; Tang, Y. Production of semi-biosynthetic nepetalactone in yeast (2019), J. Ind. Microbiol. Biotechnol., 46, 1365-1370 .
[Lichman 2019b] Lichman, B.R.; Kamileen, M.O.; Titchiner, G.R.; Saalbach, G.; Stevenson, C.E.M.; Lawson, D.M.; O'Connor, S.E. Uncoupled activation and cyclization in catmint reductive terpenoid biosynthesis (2019), Nat. Chem. Biol., 15, 71-79 .